A KEGG ortholog group

Pathways:
- O-Antigen repeat unit biosynthesis (map00542)

Functional classification:
- KEGG Orthology (KO) > Brite Hierarchies > Protein families: metabolism > Lipopolysaccharide biosynthesis proteins
- Lipopolysaccharide biosynthesis proteins > O-antigen repeat unit

Name of this ortholog: O55-antigen biosynthesis glycosyltransferase
KEGG ortholog K23229
Symbol: wbgP

Cross-references:
- COG: COG0463
- CAZy: GT2

References:
- Wang L et al. The O-antigen gene cluster of Escherichia coli O55:H7 and identification of a new UDP-GlcNAc C4 epimerase gene. J Bacteriol 184:2620-5 (2002) doi:10.1128/JB.184.10.2620-2625.2002
